MNXR165903: cysteine--tRNA ligase

Reaction: tRNA(Cys) + ATP + L-cysteine = diphosphate + AMP + L-Cysteinyl-tRNA(Cys)
Not balanced or not checked.
Compounds:
- tRNA(Cys) (MNXM1091271; rheaG:9661)
- ATP (MNXM3; chebi:30616), C10H12N5O13P3, charge -4, SMILES NC1=NC=NC2=C1N=CN2[C@@H]1O[C@H](COP(=O)([O-])OP(=O)([O-])OP(=O)([O-])[O-])[C@@H](O)[C@H]1O
- L-cysteine (MNXM738068; chebi:35235), C3H7NO2S, charge 0, SMILES [NH3+][C@@H](CS)C(=O)[O-]
- diphosphate (MNXM11; chebi:33019), HO7P2, charge -3, SMILES [H]OP(=O)([O-])OP(=O)([O-])[O-]
- AMP (MNXM728294; chebi:456215), C10H12N5O7P, charge -2, SMILES NC1=NC=NC2=C1N=CN2[C@@H]1O[C@H](COP(=O)([O-])[O-])[C@@H](O)[C@H]1O
- L-Cysteinyl-tRNA(Cys) (MNXM729658; biggM:cystrna), C13H17N6O4S*, charge 0, SMILES [*]CC1OC(N2C=NC3=C2N=CN=C3N)C(OC(=O)C(N)CS)C1O
EC numbers: 6.1.1.16 (cysteine--tRNA ligase)

The same reaction in each source database:
- Rhea 17773: tRNA(Cys) + L-cysteine + ATP = L-cysteinyl-tRNA(Cys) + AMP + diphosphate
